Organism: Homo sapiens

Regulation collected from pathway and interaction resources:
CEBPB (CCAAT/enhancer-binding protein beta) induces transcription of [this gene product] [TransmiR; PMID 22354042, 24080728, 27626488]
MRTFA (Myocardin-related transcription factor A) induces transcription of [this gene product] [TransmiR; PMID 19720868, 21673106]
MYOCD (Myocardin) induces transcription of [this gene product] [TransmiR; PMID 19720868, 21673106]
RREB1 (Ras-responsive element-binding protein 1) represses transcription of [this gene product] [TransmiR; PMID 21159816, 22751122]
SMAD3 (SMAD family member 3) induces transcription of [this gene product] [TransmiR; PMID 21712382, 26311719]
DDX6 (Probable ATP-dependent RNA helicase DDX6) represses transcription of [this gene product] [TransmiR; PMID 23932921]
ESR1 (Estrogen receptor) induces transcription of [this gene product] [TransmiR; PMID 26311719]
EZH2 (Histone-lysine N-methyltransferase EZH2) represses transcription of [this gene product] [TransmiR; PMID 26484567]
HIF1A (Hypoxia-inducible factor 1-alpha) induces transcription of [this gene product] [TransmiR; PMID 26311719]
IFNB1 (Interferon beta) induces transcription of [this gene product] [TransmiR; PMID 20382746]
IFNG (Interferon gamma) induces transcription of [this gene product] [TransmiR; PMID 20382746]
JAG1 (Protein jagged-1) induces transcription of [this gene product] [TransmiR; PMID 21685392]
KLF2 (Krueppel-like factor 2) induces transcription of [this gene product] [TransmiR; PMID 22327366]
KLF4 (Krueppel-like factor 4) represses transcription of [this gene product] [TransmiR; PMID 21673106]
LIN28A (Protein lin-28 homolog A) represses transcription of [this gene product] [TransmiR; PMID 19703396]
MYB (Transcriptional activator Myb) induces transcription of [this gene product] [TransmiR; PMID 25616133]
NKX2-5 (Homeobox protein Nkx-2.5) induces transcription of [this gene product] [TransmiR; PMID 21505201]
NR1H2 (Oxysterols receptor LXR-beta) induces transcription of [this gene product] [TransmiR; PMID 26311719]
RARA (Retinoic acid receptor alpha) induces transcription of [this gene product] [TransmiR; PMID 26311719]
RXRA (Retinoic acid receptor RXR-alpha) induces transcription of [this gene product] [TransmiR; PMID 26311719]
SMAD4 (SMAD family member 4) induces transcription of [this gene product] [TransmiR; PMID 21712382]
SRC (Proto-oncogene tyrosine-protein kinase Src) regulates transcription of [this gene product] [TransmiR; PMID 20351064]
SRF (Serum response factor) induces transcription of [this gene product] [TransmiR; PMID 19720868]
STAT3 (Signal transducer and activator of transcription 3) induces transcription of [this gene product] [TransmiR; PMID 27767041]
TGFB1 (Transforming growth factor beta-1 proprotein) induces transcription of [this gene product] [TransmiR; PMID 21673106]
TP53 (Cellular tumor antigen p53) regulates transcription of [this gene product] [TransmiR; PMID 20351064]
TP73 (Tumor protein p73) represses transcription of [this gene product] [TransmiR; PMID 22093444]

Target: hsa-miR-143*
Identifier: MIMAT0004599